Relations of Homo sapiens TPI1P1 in Comparative Toxicogenomics Database, through Pathway Commons

TPI1P1 is affected by sodium arsenite [PMID 34032870].